E3 ubiquitin ligase: FBXL4 (F-box and leucine rich repeat protein 4)
Species: Homo sapiens
Database: UbiBrowser, known E3 ligase substrates
Description: E3 family: F-box

Substrates (1):
- KDM4A (lysine demethylase 4A): PMID 24658274
